OR10R2 (olfactory receptor, family 10, subfamily R, member 2)
Signalling relations curated in SPIKE. Organism: Homo sapiens.

- Member of: Olfactory receptors-F10 (family)